MNXR185304: reaction in the MetaNetX namespace

Reaction: (+)-Arteannuin = (+)-artemisinate
Not balanced or not checked.

The same reaction in each source database:
- ModelSEED rxn43683: artemisinate = Artemisinin
